sulfated glycosaminoglycan metabolism (BRENDA pathway; reactions matched in BKMS-react)

- chondro-6-sulfatase (EC 3.1.6.10): 4-deoxy-beta-D-gluc-4-enuronosyl-(1->3)-N-acetyl-D-galactosamine 6-sulfate + H2O = 4-deoxy-beta-D-gluc-4-enuronosyl-(1->3)-N-acetyl-D-galactosamine + sulfate
   note: natural substrates
   ids: KEGG R03518; MetaCyc CHONDRO-6-SULFATASE-RXN; BRENDA BR15967
- chondro-4-sulfatase (EC 3.1.6.9): 4-deoxy-beta-D-gluc-4-enuronosyl-(1->3)-N-acetyl-D-galactosamine 4-sulfate + H2O = 4-deoxy-beta-D-gluc-4-enuronosyl-(1->3)-N-acetyl-D-galactosamine + sulfate
   note: natural substrates
   ids: KEGG R03517; MetaCyc CHONDRO-4-SULFATASE-RXN; BRENDA BR19202
- no enzyme assigned; spontaneous reaction (EC 0.0.0.0): 4-deoxy-L-threo-5-hexosulose-uronate = 5-dehydro-4-deoxy-D-glucuronate
   note: natural substrates
   ids: MetaCyc RXN-16475; BRENDA BR53483
- chondroitin-sulfate-ABC endolyase (EC 4.2.2.20); chondroitin-sulfate-ABC exolyase (EC 4.2.2.21); chondroitin AC lyase (EC 4.2.2.5): chondroitin 4-sulfate = 2-acetamido-2-deoxy-3-O-(beta-D-gluco-4-enepyranosyluronic acid)-4-O-sulfo-D-galactose
   note: natural substrates
   ids: MetaCyc 4.2.2.5-RXN; SABIO-RK 14367; BRENDA BS18789
- chondroitin 6-sulfotransferase (EC 2.8.2.17) [Homo sapiens CHST3, CHST7; Mus musculus Chst3, Chst7]; N-acetylgalactosamine 4-sulfate 6-O-sulfotransferase (EC 2.8.2.33) [Homo sapiens CHST15; Mus musculus Chst15]: 3'-phosphoadenylylsulfate + chondroitin 4-sulfate = adenosine 3',5'-bisphosphate + chondroitin 4,6-bissulfate
   note: natural substrates
   ids: MetaCyc RXN-7954; SABIO-RK 13290; BRENDA BS360242,BS375843,BS424533,BS452498
- chondroitin 6-sulfotransferase (EC 2.8.2.17) [Homo sapiens CHST3, CHST7; Mus musculus Chst3, Chst7]; N-acetylgalactosamine 4-sulfate 6-O-sulfotransferase (EC 2.8.2.33) [Homo sapiens CHST15; Mus musculus Chst15]: 3'-phosphoadenylylsulfate + chondroitin = adenosine 3',5'-bisphosphate + chondroitin 6'-sulfate
   note: natural substrates
   ids: KEGG R02181; BRENDA BS360241
- galactosylxylosylprotein 3-beta-galactosyltransferase (EC 2.4.1.134) [Homo sapiens B3GALT6; Mus musculus B3galt6]: UDP-alpha-D-galactose + 4-beta-D-galactosyl-O-beta-D-xylosyl-[protein] = UDP + 3-beta-D-galactosyl-4-beta-D-galactosyl-O-beta-D-xylosyl-[protein]
   note: natural substrates, protein
   ids: MetaCyc 2.4.1.134-RXN; BRENDA BS434824
- galactosylxylosylprotein 3-beta-galactosyltransferase (EC 2.4.1.134) [Homo sapiens B3GALT6; Mus musculus B3galt6]: UDP-alpha-D-galactose + [protein]-3-O-(beta-D-galactosyl-(1->4)-beta-D-xylosyl)-L-serine = UDP + [protein]-3-O-(beta-D-galactosyl-(1->3)-beta-D-galactosyl-(1->4)-beta-D-xylosyl)-L-serine
   note: natural substrates
   ids: BRENDA BR47446
- xylosylprotein 4-beta-galactosyltransferase (EC 2.4.1.133) [Homo sapiens B4GALT7; Mus musculus B4galt7]: UDP-alpha-D-galactose + [protein]-3-O-(beta-D-xylosyl)-L-serine = UDP + [protein]-3-O-(beta-D-galactosyl-(1->4)-beta-D-xylosyl)-L-serine
   note: natural substrates
   ids: BRENDA BR47447
- chondroitin-glucuronate 5-epimerase (EC 5.1.3.19) [Homo sapiens DSE; Mus musculus Dse]: Chondroitin D-glucuronate = dermatan L-iduronate
   note: natural substrates
   ids: KEGG R04104; BRENDA BR194
- galactosylgalactosylxylosylprotein 3-beta-glucuronosyltransferase (EC 2.4.1.135) [Homo sapiens B3GAT1, B3GAT2, B3GAT3; Mus musculus B3gat1, B3gat2, B3gat3]: UDP-glucuronate + 3-beta-D-galactosyl-4-beta-D-galactosyl-O-beta-D-xylosylprotein = UDP + 3-beta-D-glucuronosyl-3-beta-D-galactosyl-4-beta-D-galactosyl-O-beta-D-xylosylprotein
   note: natural substrates, protein
   ids: KEGG R04607,R05928; BRENDA BR36937,BS386743
- glucuronosyl-N-acetylgalactosaminyl-proteoglycan 4-beta-N-acetylgalactosaminyltransferase (EC 2.4.1.175) [Homo sapiens CHSY1, CHSY3; Mus musculus Chsy1, Chsy3]: UDP-N-acetyl-D-galactosamine + D-Glucuronyl-N-acetyl-1,3-beta-D-galactosaminylproteoglycan <=> UDP + N-Acetyl-beta-D-galactosaminyl-1,4-beta-D-glucuronyl-N-acetyl-1,3-beta-D-galactosaminylproteoglycan
   note: natural substrates
   ids: KEGG R04603; BRENDA BR47534
- chondroitin 4-sulfotransferase (EC 2.8.2.5) [Homo sapiens CHST11, CHST12, CHST13; Mus musculus Chst11, Chst12]: 3'-phosphoadenylyl sulfate + chondroitin = adenosine 3',5'-bisphosphate + chondroitin 4'-sulfate
   note: natural substrates
   ids: KEGG R02180; SABIO-RK 2153; BRENDA BR48120
- gellan tetrasaccharide unsaturated glucuronosyl hydrolase (EC 3.2.1.179); unsaturated chondroitin disaccharide hydrolase (EC 3.2.1.180): beta-D-4-deoxy-DELTA4-GlcAp-(1->3)-beta-D-GalNAc6S + H2O = 5-dehydro-4-deoxy-D-glucuronate + N-acetyl-beta-D-galactosamine-6-O-sulfate
   note: natural substrates
   ids: MetaCyc RXN-12177; BRENDA BR49494
- N-acetylgalactosaminyl-proteoglycan 3-beta-glucuronosyltransferase (EC 2.4.1.226) [Homo sapiens CHSY1, CHSY3; Mus musculus Chsy1, Chsy3]: UDP-alpha-D-glucuronate + [protein]-3-O-(beta-D-GalNAc-(1->4)-beta-D-GlcA-(1->3)-beta-D-Gal-(1->3)-beta-D-Gal-(1->4)-beta-D-Xyl)-L-serine = UDP + [protein]-3-O-(beta-D-GlcA-(1->3)-beta-D-GalNAc-(1->4)-beta-D-GlcA-(1->3)-beta-D-Gal-(1->3)-beta-D-Gal-(1->4)-beta-D-Xyl)-L-serine
   note: natural substrates
   ids: BRENDA BR44200
- N-acetylgalactosaminyl-proteoglycan 3-beta-glucuronosyltransferase (EC 2.4.1.226) [Homo sapiens CHSY1, CHSY3; Mus musculus Chsy1, Chsy3]: UDP-alpha-D-glucuronate + [protein]-3-O-([beta-D-GalNAc-(1->4)-beta-D-GlcA-(1->3)]n-beta-D-GalNAc-(1->4)-beta-D-GlcA-(1->3)-beta-D-Gal-(1->3)-beta-D-Gal-(1->4)-beta-D-Xyl)-L-serine = UDP + [protein]-3-O-(beta-D-GlcA-(1->3)-[beta-D-GalNAc-(1->4)-beta-D-GlcA-(1->3)]n-beta-D-GalNAc-(1->4)-beta-D-GlcA-(1->3)-beta-D-Gal-(1->3)-beta-D-Gal-(1->4)-beta-D-Xyl)-L-serine
   note: natural substrates
   ids: BRENDA BR52413
- protein xylosyltransferase (EC 2.4.2.26) [Homo sapiens XYLT1, XYLT2; Mus musculus Xylt1, Xylt2]: UDP-alpha-D-xylose + [protein]-L-serine = UDP + [protein]-3-O-(beta-D-xylosyl)-L-serine
   note: natural substrates, protein
   ids: BRENDA BR47475
- glucuronylgalactosylproteoglycan 4-beta-N-acetylgalactosaminyltransferase (EC 2.4.1.174) [Homo sapiens CSGALNACT1, CSGALNACT2; Mus musculus Csgalnact1, Csgalnact2]: UDP-N-acetyl-alpha-D-galactosamine + [protein]-3-O-(beta-D-GlcA-(1->3)-beta-D-Gal-(1->3)-beta-D-Gal-(1->4)-beta-D-Xyl)-L-serine = UDP + [protein]-3-O-(beta-D-GalNAc-(1->4)-beta-D-GlcA-(1->3)-beta-D-Gal-(1->3)-beta-D-Gal-(1->4)-beta-D-Xyl)-L-serine
   note: natural substrates
   ids: BRENDA BR47533
- glucuronosyl-N-acetylgalactosaminyl-proteoglycan 4-beta-N-acetylgalactosaminyltransferase (EC 2.4.1.175) [Homo sapiens CHSY1, CHSY3; Mus musculus Chsy1, Chsy3]: UDP-N-acetyl-alpha-D-galactosamine + [protein]-3-O-(beta-D-GlcA-(1->3)-[beta-D-GalNAc-(1->4)-beta-D-GlcA-(1->3)]n-beta-D-GalNAc-(1->4)-beta-D-GlcA-(1->3)-beta-D-Gal-(1->3)-beta-D-Gal-(1->4)-beta-D-Xyl)-L-serine = UDP + [protein]-3-O-([beta-D-GalNAc-(1->4)-beta-D-GlcA-(1->3)]n+1-beta-D-GalNAc-(1->4)-beta-D-GlcA-(1->3)-beta-D-Gal-(1->3)-beta-D-Gal-(1->4)-beta-D-Xyl)-L-serine
   note: natural substrates
   ids: BRENDA BR52631
- 2-dehydro-3-deoxy-D-gluconate 5-dehydrogenase (EC 1.1.1.127) [Escherichia coli K-12 kduD; Bacillus subtilis subsp. subtilis str. 168 kduD]: 2,5-didehydro-3-deoxy-D-gluconate + NADPH + H+ = 2-dehydro-3-deoxy-D-gluconate + NADP+
   note: natural substrates
   ids: BRENDA BS438075
- N-acetylgalactosamine 4-sulfate 6-O-sulfotransferase (EC 2.8.2.33) [Homo sapiens CHST15; Mus musculus Chst15]: 3'-phospho-5'-adenylyl sulfate + [dermatan]-4-O-sulfo-N-acetyl-D-galactosamine = adenosine 3',5'-bisphosphate + [dermatan]-4,6-di-O-sulfo-N-acetyl-D-galactosamine
   note: natural substrates, generic
   ids: BRENDA BR49563
- chondroitin 6-sulfotransferase (EC 2.8.2.17) [Homo sapiens CHST3, CHST7; Mus musculus Chst3, Chst7]; N-acetylgalactosamine 4-sulfate 6-O-sulfotransferase (EC 2.8.2.33) [Homo sapiens CHST15; Mus musculus Chst15]: 3-phospho-5-adenylyl sulfate + [chondroitin]-4-O-sulfo-N-acetyl-D-galactosamine = adenosine 3',5'-bisphosphate + [chondroitin]-4,6-di-O-sulfo-N-acetyl-D-galactosamine
   note: natural substrates, polymer
   ids: BRENDA BR48110
- chondroitin B lyase (EC 4.2.2.19): [dermatan sulfate]n = [dermatan sulfate]n-1 + 4-deoxy-beta-D-gluc-4-enuronosyl-1,3-GalNAc-4-sulfate
   note: natural substrates, generic, polymer
   ids: BRENDA BR48472
- 5-dehydro-4-deoxy-D-glucuronate isomerase (EC 5.3.1.17) [Escherichia coli K-12 kduI; Bacillus subtilis subsp. subtilis str. 168 kduI]: 5-dehydro-4-deoxy-D-glucuronate = 3-deoxy-D-glycero-2,5-hexodiulosonate
   note: natural substrates
   ids: KEGG R04383; MetaCyc 5.3.1.17-RXN; BRENDA BR226
- 2-dehydro-3-deoxyglucono/galactono-kinase (EC 2.7.1.178); 2-dehydro-3-deoxygluconokinase (EC 2.7.1.45) [Escherichia coli K-12 kdgK; Bacillus subtilis subsp. subtilis str. 168 kdgK]; dehydrogluconokinase (EC 2.7.1.13): ATP + 2-dehydro-3-deoxy-D-gluconate = ADP + 2-dehydro-3-deoxy-6-phospho-D-gluconate
   note: natural substrates
   ids: KEGG R01541; MetaCyc DEOXYGLUCONOKIN-RXN; SABIO-RK 1705; BRENDA BR47415
- 2-dehydro-3-deoxy-phosphogluconate aldolase (EC 4.1.2.14) [Escherichia coli K-12 eda; Bacillus subtilis subsp. subtilis str. 168 kdgA]; 2-dehydro-3-deoxyglucarate aldolase (EC 4.1.2.20) [Escherichia coli K-12 garL]; 2-dehydro-3-deoxy-D-gluconate aldolase (EC 4.1.2.51) [Escherichia coli K-12 yagE]; 2-dehydro-3-deoxy-phosphogluconate/2-dehydro-3-deoxy-6-phosphogalactonate aldolase (EC 4.1.2.55): 2-dehydro-3-deoxy-6-phospho-D-gluconate = pyruvate + D-glyceraldehyde 3-phosphate
   note: natural substrates
   ids: KEGG R05605; MetaCyc KDPGALDOL-RXN; BRENDA BR345,BS416125
Gene names in square brackets are Swiss-Prot proteins with that EC number.